Tbx1 (MGI:MGI:98493)
Organism: Mus musculus
Type: Gene Ontology causal activity model

Annotated activities:
- Tbx1 acts causally upstream of or within otic vesicle morphogenesis [mutant phenotype: PMID 17074316]
- Tbx1 acts causally upstream of or within anterior/posterior pattern specification (occurs in 3rd branchial pouch) [genetic interaction: PMID 16399080]
- Tbx1 acts causally upstream of or within muscle tissue morphogenesis [mutant phenotype: PMID 19531352]
- Tbx1 acts causally upstream of or within positive regulation of epithelial cell proliferation (occurs in lower jaw incisor enamel organ) [mutant phenotype: PMID 19233155]
- Tbx1 acts causally upstream of or within epithelial cell differentiation (occurs in lower jaw incisor; results in acquisition of features of ameloblast) [mutant phenotype: PMID 20816801]
- Tbx1 acts causally upstream of or within regulation of animal organ morphogenesis [mutant phenotype: PMID 17164259, PMID 19389367]
- Tbx1 acts causally upstream of or within mesoderm development [mutant phenotype: PMID 11242110]
- Tbx1 acts causally upstream of or within thyroid gland development [mutant phenotype: PMID 15190012]
- Tbx1 acts causally upstream of or within enamel mineralization (occurs in lower jaw incisor) [mutant phenotype: PMID 19233155]
- Tbx1 acts causally upstream of or within heart development (results in development of primitive heart tube) [mutant phenotype: PMID 16556915]
- Tbx1 acts causally upstream of or within muscle organ development (results in development of 2nd branchial arch) [mutant phenotype: PMID 15385444]
- Tbx1 acts causally upstream of or within odontogenesis of dentin-containing tooth [mutant phenotype: PMID 20816801]
- Tbx1 acts causally upstream of or within positive regulation of cell population proliferation [mutant phenotype: PMID 16141220]
- Tbx1 acts causally upstream of or within positive regulation of epithelial cell proliferation (occurs in lower jaw molar epithelium) [mutant phenotype: PMID 20816801]
- Tbx1 acts causally upstream of or within thyroid gland development (results in development of thyroid primordium) [genetic interaction: PMID 19389367]
- Tbx1 acts causally upstream of or within ear morphogenesis [mutant phenotype: PMID 15190012]
- Tbx1 acts causally upstream of or within heart development [mutant phenotype: PMID 11242110]
- Tbx1 acts causally upstream of or within inner ear morphogenesis [mutant phenotype: PMID 16600992]
- Tbx1 acts causally upstream of or within regulation of transcription by RNA polymerase II [genetic interaction: PMID 20816801]
- Tbx1 acts causally upstream of or within cochlea morphogenesis [mutant phenotype: PMID 17825816]
- Tbx1 acts causally upstream of or within blood vessel development (occurs in 4th arch artery) [genetic interaction, mutant phenotype: PMID 11242049, PMID 16399080]
- Tbx1 acts causally upstream of or within middle ear morphogenesis [mutant phenotype: PMID 15652707]
- Tbx1 acts causally upstream of or within anterior/posterior pattern specification (occurs in 1st branchial pouch) [genetic interaction: PMID 16399080]
- Tbx1 acts causally upstream of or within neural crest cell migration (occurs in 2nd branchial arch; results in movement of migratory cranial neural crest cell) [mutant phenotype: PMID 15652707]
- Tbx1 acts causally upstream of or within enamel mineralization (occurs in upper jaw incisor) [mutant phenotype: PMID 19233155]
- Tbx1 acts causally upstream of or within thyroid gland development (results in development of thyroid gland) [mutant phenotype: PMID 17164259]
- Tbx1 acts causally upstream of or within anterior/posterior pattern specification (occurs in 4th branchial pouch) [genetic interaction: PMID 16399080]
- Tbx1 acts causally upstream of or within muscle cell fate commitment (occurs in 2nd branchial arch mesenchyme derived from head mesoderm) [mutant phenotype: PMID 18816853]
- Tbx1 acts causally upstream of or within blood vessel remodeling [genetic interaction: PMID 17000704]
- Tbx1 acts causally upstream of or within outer ear morphogenesis [mutant phenotype: PMID 16600992]
- Tbx1 acts causally upstream of or within pattern specification process (occurs in 4th branchial pouch) [genetic interaction: PMID 16399080]
- Tbx1 acts causally upstream of or within positive regulation of transcription by RNA polymerase II [genetic interaction: PMID 20463296]
- Tbx1 acts causally upstream of or within negative regulation of cell differentiation (occurs in heart) [mutant phenotype: PMID 19745164]
- Tbx1 acts causally upstream of or within blood vessel development (occurs in arch of aorta) [genetic interaction: PMID 16399080]
- Tbx1 acts causally upstream of or within cell fate specification (results in specification of glutamatergic neuron) [genetic interaction: PMID 15064766]
- Tbx1 acts causally upstream of or within coronary artery morphogenesis [mutant phenotype: PMID 18583714]
- Tbx1 acts causally upstream of or within outflow tract morphogenesis [mutant phenotype: PMID 17916582]
- Tbx1 acts causally upstream of or within sensory perception of sound [mutant phenotype: PMID 16600992]
- Tbx1 acts causally upstream of or within pattern specification process (occurs in 1st branchial arch mandibular component mesenchyme derived from neural crest) [mutant phenotype: PMID 15385444]
- Tbx1 acts causally upstream of or within embryonic cranial skeleton morphogenesis [mutant phenotype: PMID 15190012]
- Tbx1 acts causally upstream of or within angiogenesis [mutant phenotype: PMID 11971873]
- Tbx1 acts causally upstream of or within cell population proliferation (acts on population of mesenchymal cell) [direct assay: PMID 16914493]
- Tbx1 acts causally upstream of or within vagus nerve morphogenesis [mutant phenotype: PMID 20939858]
- Tbx1 acts causally upstream of or within pattern specification process (occurs in 3rd branchial pouch) [genetic interaction: PMID 16399080]
- Tbx1 acts causally upstream of or within cell fate specification (results in specification of sensory neuron) [mutant phenotype: PMID 15084464]
- Tbx1 acts causally upstream of or within blood vessel morphogenesis [mutant phenotype: PMID 11239417]
- Tbx1 acts causally upstream of or within positive regulation of epithelial cell proliferation (occurs in upper jaw incisor enamel organ) [mutant phenotype: PMID 19233155]
- Tbx1 acts causally upstream of or within neural crest cell migration (occurs in branchial arch; results in movement of migratory cranial neural crest cell) [mutant phenotype: PMID 20501333]
- Tbx1 acts causally upstream of or within muscle cell fate commitment (occurs in 1st branchial arch mandibular component mesenchyme derived from head mesoderm) [mutant phenotype: PMID 18816853]
- Tbx1 acts causally upstream of or within aorta morphogenesis [genetic interaction: PMID 21364285]
- Tbx1 acts causally upstream of or within positive regulation of epithelial cell proliferation (occurs in cochlear duct epithelium) [mutant phenotype: PMID 17825816]
- Tbx1 acts causally upstream of or within muscle organ morphogenesis [genetic interaction: PMID 19531352]
- Tbx1 acts causally upstream of or within semicircular canal morphogenesis [genetic interaction: PMID 19855134]
- Tbx1 acts causally upstream of or within artery morphogenesis [genetic interaction: PMID 19855134]
- Tbx1 acts causally upstream of or within heart development (results in development of interventricular septum) [genetic interaction: PMID 16399080]
- Tbx1 acts causally upstream of or within heart morphogenesis [mutant phenotype: PMID 16914493]
- Tbx1 acts causally upstream of or within epithelial cell differentiation (occurs in lower jaw incisor enamel organ; results in acquisition of features of ameloblast) [mutant phenotype: PMID 19233155]
- Tbx1 acts causally upstream of or within muscle organ development (results in development of 1st branchial arch) [mutant phenotype: PMID 15385444]
- Tbx1 acts causally upstream of or within positive regulation of DNA-templated transcription [direct assay: PMID 15843409]
- Tbx1 acts causally upstream of or within positive regulation of transcription by RNA polymerase II (input Pitx2) [genetic interaction: PMID 16556915]
- Tbx1 acts causally upstream of or within blood vessel development (occurs in subclavian artery) [genetic interaction: PMID 16399080]
- Tbx1 acts causally upstream of or within positive regulation of epithelial cell proliferation (occurs in otocyst epithelium) [mutant phenotype: PMID 17074316]
- Tbx1 acts causally upstream of or within neural crest cell migration (occurs in rhombomere 4 roof plate; results in movement of migratory cranial neural crest cell) [mutant phenotype: PMID 15652707]
- Tbx1 acts causally upstream of or within pattern specification process (occurs in otocyst) [mutant phenotype: PMID 15652707]
- Tbx1 acts causally upstream of or within heart development (results in development of heart) [genetic interaction: PMID 16556915]
- Tbx1 acts causally upstream of or within determination of left/right symmetry [mutant phenotype: PMID 16556915]
- Tbx1 acts causally upstream of or within social behavior [mutant phenotype: PMID 16684884]
- Tbx1 acts causally upstream of or within pharyngeal system development (results in development of branchial arch) [mutant phenotype: PMID 16141220]
- Tbx1 acts causally upstream of or within anterior/posterior pattern specification (occurs in otocyst) [mutant phenotype: PMID 15084464]
- Tbx1 acts causally upstream of or within muscle cell fate commitment (occurs in 1st branchial arch maxillary component mesenchyme derived from head mesoderm) [mutant phenotype: PMID 18816853]
- Tbx1 acts causally upstream of or within face morphogenesis [mutant phenotype: PMID 20501333]
- Tbx1 acts causally upstream of or within anterior/posterior pattern specification (occurs in 2nd branchial pouch) [genetic interaction: PMID 16399080]
- Tbx1 acts causally upstream of or within epithelial cell differentiation (occurs in upper jaw incisor enamel organ; results in acquisition of features of ameloblast) [mutant phenotype: PMID 19233155]
- Tbx1 acts causally upstream of or within thymus development (results in development of thymus) [mutant phenotype: PMID 17916582]
- Tbx1 acts causally upstream of or within positive regulation of secondary heart field cardioblast proliferation [direct assay: PMID 19745164]
- Tbx1 acts causally upstream of or within lymph vessel development (results in development of lymphatic system) [mutant phenotype: PMID 20439995]
- Tbx1 acts causally upstream of or within muscle cell fate commitment (occurs in 3rd branchial arch mesenchyme derived from head mesoderm) [mutant phenotype: PMID 18816853]
- Tbx1 has protein binding; input Ash2l [physical interaction: PMID 20463296]
- Tbx1 has protein binding; input Pitx2 [physical interaction: PMID 20816801]
Other statements:
- Tbx1 (located in nucleus (part of 1st branchial arch mandibular component mesenchyme derived from head mesoderm)) [direct assay: PMID 18816853]
- Tbx1 (located in nucleus (part of 1st branchial arch mandibular component mesenchyme derived from neural crest)) [direct assay: PMID 18816853]
- Tbx1 (located in nucleus (part of 1st branchial arch maxillary component mesenchyme derived from head mesoderm)) [direct assay: PMID 18816853]
- Tbx1 (located in nucleus (part of 1st branchial arch maxillary component mesenchyme derived from neural crest)) [direct assay: PMID 18816853]
- Tbx1 (located in nucleus (part of 2nd branchial arch mesenchyme derived from head mesoderm)) [direct assay: PMID 18816853]
- Tbx1 (located in nucleus (part of 2nd branchial arch mesenchyme derived from neural crest)) [direct assay: PMID 18816853]
- Tbx1 (located in nucleus (part of 3rd branchial arch mesenchyme derived from head mesoderm)) [direct assay: PMID 18816853]
- Tbx1 (located in nucleus (part of 3rd branchial arch mesenchyme derived from neural crest)) [direct assay: PMID 18816853]
- Tbx1 (located in nucleus (part of foregut mesenchyme)) [direct assay: PMID 17164259]
- Tbx1 (located in nucleus (part of pharynx epithelium)) [direct assay: PMID 18816853]